Pathway: N(7)-methylguanine-tRNA biosynthesis
Organism: Streptococcus thermophilus (strain ATCC BAA-250 / LMG 18311)

Class: tRNA modification

Member: tRNA (guanine-N(7)-)-methyltransferase, gene trmB (stu1606), UniProt Q5M332, EC 2.1.1.33
  guanosine(46) in tRNA + S-adenosyl-L-methionine = N(7)-methylguanosine(46) in tRNA + S-adenosyl-L-homocysteine [RHEA:42708]
  Evidence for the pathway: by sequence model
